Pathway figure: Synthetic pathway of APD-AgNPs (top) and its Hg2+ sensing property (bottom)
Paper: Functionalized Silver Nano-Sensor for Colorimetric Detection of Hg2+ Ions: Facile Synthesis and Docking Studies. Kollur Shiva Prasad, et al. Sensors (Basel). 2018 Aug;18(8):2698. PMC6111407, S1
